MNXR199109: reaction in the MetaNetX namespace

Reaction: 2 (E)-p-coumaroylagmatine(1+) (MNXM1369250) = hordatine A (MNXM731986)
Not balanced or not checked.
Compounds:
- (E)-p-coumaroylagmatine(1+) (MNXM1369250; chebi:86078), C14H21N4O2, charge 1, SMILES NC(=[NH2+])NCCCCNC(=O)/C=C/C1=CC=C(O)C=C1
- hordatine A (MNXM731986; chebi:5762), C28H38N8O4, charge 0, SMILES N=C(N)NCCCCNC(=O)/C=C/C1=CC2=C(C=C1)O[C@H](C1=CC=C(O)C=C1)[C@H]2C(=O)NCCCCNC(=N)N

The same reaction in each source database:
- KEGG R12993: 2 p-Coumaroylagmatine <=> Hordatine A
